Ortholog: follistatin-related protein 1
KEGG ortholog K23912
Symbol: FSTL1

## Functional classification
* KEGG Orthology (KO) > Brite Hierarchies > Protein families: metabolism > Peptidases and inhibitors
* KEGG Orthology (KO) > Brite Hierarchies > Protein families: signaling and cellular processes > Domain-containing proteins not elsewhere classified
* Peptidases and inhibitors > Peptidase inhibitors > Family I1: Kazal family
* Domain-containing proteins not elsewhere classified > EF-hand domain-containing proteins > Other EF-hand domain-containing proteins

## Genes in model organisms
* Homo sapiens (human): FSTL1
* Mus musculus (house mouse): Fstl1
* Rattus norvegicus (rat): Fstl1
* Danio rerio (zebrafish): fstl1b, fstl1a

## References
* Zwijsen A et al. Characterization of a rat C6 glioma-secreted follistatin-related protein (FRP). Cloning and sequence of the human homologue. Eur J Biochem 225:937-46 (1994) PMID:7957230
